Automatic matches of the figure's words to Homo sapiens gene names (unchecked): OGG1, NEIL1, NEIL3, NEIL2, IL1A

Caption: Schematic diagram depicting proposed mechanisms responsible for aniline inducedspleen toxicity. Aniline exerts its toxicity through labile iron accumulation and induction of oxidative/nitrosative stress. As depicted, oxidative damage to proteins, lipids and DNA by ROS/RNS can initiate many signaling pathway. ROS/RNS also induce fibrogenic and pro-inflammatory mediators. These phenomena together with other changes result in spleen toxicity. (The color version of the figure is available in the electronic copy of the article).
Paper: Molecular Mechanism of Aniline Induced Spleen Toxicity and Neuron Toxicity in Experimental Rat Exposure: A Review. Pouran Makhdoumi, et al. Curr Neuropharmacol. 2019 Mar;17(3):201-213. PMC6425079, F1
Pathway figure: Schematic diagram depicting proposed mechanisms responsible for aniline inducedspleen toxicity
